8,11,14-eicosatrienoyl-CoA,ferrocytochrome-b5:oxygen oxidoreductase (5,6-cis-dehydrogenating)
KEGG reaction R11059

[Equation]
8,11,14-Eicosatrienoyl-CoA + 2 Ferrocytochrome b5 + Oxygen + 2 H+ <=> Arachidonyl-CoA + 2 Ferricytochrome b5 + 2 H2O

[Compounds]
- H2O (C00001, H2O)
- Oxygen (C00007, O2)
- H+ (C00080, H)
- Ferricytochrome b5 (C00996)
- Ferrocytochrome b5 (C00999)
- Arachidonyl-CoA (C02249, C41H66N7O17P3S)
- 8,11,14-Eicosatrienoyl-CoA (C03595, C41H68N7O17P3S)

[Substrate-product pairs]
- Arachidonyl-CoA / 8,11,14-Eicosatrienoyl-CoA (RC00917)

[Pathways]
- Biosynthesis of unsaturated fatty acids (map01040)
- Fatty acid metabolism (map01212)

[Enzymes]
- acyl-CoA (8-3)-desaturase (EC 1.14.19.44)

[Orthologs]
- acyl-CoA (8-3)-desaturase (Delta-5 desaturase) (FADS1, K10224): human FADS1
